Pathway figure: FAM189A2 activates Hippo signaling pathway by abrogating WWP2-mediated LATS1 ubiquitination, to inhibit the glycolysis and proliferation processes of lung adenocarcinoma
Paper: FAM189A2 activates Hippo signaling pathway by abrogating WWP2-mediated LATS1 ubiquitination, to inhibit the glycolysis and proliferation processes of lung adenocarcinoma. Bingyu Chen, et al. J Transl Med. 2026;24(NA). PMC12797836, F8
Candidate Homo sapiens genes, from OCR of the figure and alias matching: WWP2, LATS1, YAP1, YWHAQ, TEAD1, TEAD2, TEAD3, TEAD4, CCN1, CCN2, ENTREP1

Caption: Schematic diagram of FAM189A2-WWP2-LATS1 axis-mediated regulation of Hippo signaling pathways in LUAD
